Reaction: glycolate + Acceptor = a reduced two electron carrier + glyoxylate
Not balanced or not checked.
Compounds:
- glycolate (MNXM222; chebi:29805), C2H3O3, charge -1, SMILES O=C([O-])CO
- Acceptor (MNXM8975; keggC:C00028)
- a reduced two electron carrier (MNXM36; metacycM:Donor-H2), H4*, charge 0, SMILES [H][*]([H])([H])[H]
- glyoxylate (MNXM69; chebi:36655), C2HO3, charge -1, SMILES O=CC(=O)[O-]

The same reaction in each source database:
- MetaCyc: an oxidized electron carrier + glycolate => a reduced two electron carrier + glyoxylate
- ModelSEED: Glycolate + Acceptor = Glyoxalate + Donor-H2

Names: glycolate:(acceptor) 2-oxidoreductase; GLYCOLATEDEHYDRO-RXN.c; Glycolate dehydrogenase; Glycolate oxidoreductase; Glycolic acid dehydrogenase; glycolate dehydrogenase; glycolate oxidoreductase; glycolate:acceptor 2-oxidoreductase; glycolic acid dehydrogenase; GLYCOLATEDEHYDRO-RXN.m
EC numbers: 1.1.99.14 (glycolate dehydrogenase)
Source identifiers: MetaCyc GLYCOLATEDEHYDRO-RXN, ModelSEED rxn19863, ModelSEED rxn27911
MetaNetX MNXR115944
